Text mining of the figure suggests these Homo sapiens genes: UFC1, RNU4-2, PCDHB14, CAPG, BANF1, RPL27A, RPL23A, RPL36, LSM3, PEBP1, MLXIPL, MRPS24, MYL12B, RPL22, CPA3, CWC15, RPL13A, HAUS2, PHLPP2, RPL31, ARMCX3, HNRNPM, TUBG1, HAUS1, UGCG, SLC19A2, FKBP3, CRTC3, CSNK2A2, AFG3L2, COXFA4, PLRG1, PNN, COX5B, GCFC2, APLP1, NDUFS4, TAF1D, NDUFAF3, COXFA4L3, FUNDC2, SLC25A6, GTF2H2C, CCNK, MRPL40, PRSS23, TMEM223, MRPS21

Caption: The top three merged networks based on the 643 probe sets that were common between BCBM and prBT but significantly differentially expressed between BCBM and BC include molecules that are related to cancer, cell death and survival, organismal injury and abnormalities, hereditary disorder, neurological disease, carbohydrate and drug metabolism, and molecular transport. Molecules that are upregulated in BCBM compared to BC include, APLP1, C20orf24, CCNK, CLN8, COX4I1, COX5B, CRTC3, CSNK2A2, CWC15, EBAG9, FUNDC2, GCFC2, GTF2A2, HAUS1, HAUS2, LSM3, MLXIPL, MRPL40, MRPS21, MYL12B, NDRG1, NDUFAF3, NDUFS4, MRPS24, PCDHB14, PEBP1, PHLPP2, RNU4-2, RNU5B-1, RPL7A (SNORD36B), RPL13A (SNORD32A), RPL18A (SNORA68), RPL23A (SNORD42A), RPL27A (SNORA45A), RPL31, RPL36, SOD3, TAF1D, TAF9B, TIMM8B, TMEM223, TPGS2, TUBG1, UBE2R2, UBL5, UFC1. Downregulated molecules include ADAMTS1, AFAP1L2, AFG3L2, ALDH18A1, ARMCX3, AQP3, ATP6V1H, C15orf48, CAPG, CDK5RAP3, CPA3, EWSR1, FKBP3, FST, GOLT1B, GTF2H2C (paralogue GTF2H2C_2 in data set), HIST1H1D, HNRNPM, ITGA4, LBR, LY75 (LY75-CD302 readthrough in data set), MINOS1, MME, MRPL1, NDUFA4, NDUFA5, PDIA6, PLRG1, PNN, PRSS23, RPL5 (SNORD21), RPL22, SLC19A2, SLC25A6, SLC4A7, SNRPD3, TADA1, and UGCG. Integrative molecules comprise 60S ribosomal subunit, ADCY, Akt, Ck2, cytochrome-c oxidase, ERK, estrogen receptor, FSH, IL1, Importin beta, Lh, Mapk, mitochondrial complex 1, NADH dehydrogenase, Rar, Holo RNA polymerase II, RNA polymerase II, secretase gamma, snRNP, and Vegf. Asterisks mark molecules with more than one probe set. The pathway was overlaid with the Molecule Activity Predictor to precalculate further molecular effects, as outlined in the prediction legend
Paper: Comprehensive molecular biomarker identification in breast cancer brain metastases. Hans-Juergen Schulten, et al. J Transl Med. 2017;15:269. PMC5747948, F9
Pathway figure: Comprehensive molecular biomarker identification in breast cancer brain metastases.
